YARS1: pathway-derived functional interactions
Reactome functional interaction network. Organism: Homo sapiens.

YARS1 is acted on by [expression control] EP300, MEF2A.